Category: Sphingolipid Δ4-desaturase
Organism: Homo sapiens
Source: scConnect, family

Members (2):
1. DEGS1, DEGS2